One subsystem of Larocque2014 - Clostridium metabolic network reconstruction (BioModels MODEL1407050000), a genome-scale metabolic model of Clostridioides difficile 630: 12 reactions.

1. isoleucine dehydrogenase, EC 1.4.1.9
   2-oxoglutarate + L-isoleucine => L-glutamate + (S)-3-methyl-2-oxopentanoate  (cytosol)

2. (S)-3-methyl-2-oxopentanoate:NAD+ 2-oxidoreductase (CoA-methylbutanoylating), EC 1.2.1.25
   CoA + NAD+ + (S)-3-methyl-2-oxopentanoate => CO2 + NADH + H+ + 2-methylbutanoyl-CoA  (cytosol)

3. 2-methylbutanoyl CoA transferase
   phosphate + 2-methylbutanoyl-CoA => CoA + 2-methylbutanoyl-phosphate  (cytosol)

4. 2-methylbutanoyl phosphate transferase
   ADP + 2-methylbutanoyl-phosphate => ATP + 2-Methylbutyric acid  (cytosol)

5. betaine reductase, EC 1.21.4.4
   H2O + oxidized thioredoxin + acetylphosphate + trimethylamine <=> phosphate + reduced thioredoxin + glycine betaine  (cytosol)

6. D-Alanine:2-oxoglutarate aminotransferase, EC 2.6.1.21
   2-oxoglutarate + D-alanine <=> pyruvate + D-glutamate  (cytosol)

7. 4-methyl-2-oxopentanoate:NAD+ oxidoreductase (CoA-mehtylpropanoylating), EC 1.2.1.25
   CoA + NAD+ + 4-methyl-2-oxopentanoate => isovaleryl-CoA + CO2 + NADH + H+  (cytosol)

8. phosphate isopentyltransferase, EC 2.3.1.19
   isovaleryl-CoA + phosphate => CoA + isopentanoylphosphate  (cytosol)

9. isopentanoylphosphate phosphotransferase, EC 2.7.2.14
   isopentanoylphosphate + ADP <=> ATP + Isovalerate  (cytosol)

10. 3-methyl-2-oxobutanoate dehydrogenase (ferredoxin), EC 1.2.7.7
   CoA + 2-oxoisovalerate + oxidized ferredoxin <=> CO2 + reduced ferredoxin + isobutanoyl-CoA  (cytosol)

11. phosphate isobutanoyltransferase, EC 2.3.1.19
   phosphate + isobutanoyl-CoA => CoA + isobutanoylphosphate  (cytosol)

12. Isobutyric acid phosphotransferase
   ADP + isobutanoylphosphate => ATP + isobutyric acid  (cytosol)

Subsystem: Stickland reaction